Reaction: L-Serine + (3-Indolyl)-glycerol phosphate <-> D-Glyceraldehyde 3-phosphate + H2O + L-Tryptophan (SABIO-RK)
Pathways: Biosynthesis of amino acids; Biosynthesis of secondary metabolites; Glycine, Serine and Threonine metabolism; Metabolic pathways; Phenylalanine, tyrosine and tryptophan biosynthesis
KEGG Reaction: R02722
MetaNetX Reaction: MNXR146414
Rhea Reaction: 10535
MetaCyc Reaction: TRYPSYN-RXN

Escherichia coli: tryptophan synthase (EC 4.2.1.20), trpA (P0A877), trpB (P0A879), trpA (P0A877). Source: Enzymatic properties of mutant Escherichia coli tryptophan synthase alpha-subunits (PMID 1939081).
  - (3-Indolyl)-glycerol phosphate + L-Serine => L-Tryptophan + H2O + D-Glyceraldehyde 3-phosphate
  - L-Serine + (3-Indolyl)-glycerol phosphate => H2O + D-Glyceraldehyde 3-phosphate + L-Tryptophan
  - L-Serine + (3-Indolyl)-glycerol phosphate => L-Tryptophan + D-Glyceraldehyde 3-phosphate + H2O
  - (3-Indolyl)-glycerol phosphate + L-Serine => H2O + L-Tryptophan + D-Glyceraldehyde 3-phosphate
  - (3-Indolyl)-glycerol phosphate + L-Serine => L-Tryptophan + D-Glyceraldehyde 3-phosphate + H2O
  - L-Serine + (3-Indolyl)-glycerol phosphate => L-Tryptophan + H2O + D-Glyceraldehyde 3-phosphate
  - L-Serine + (3-Indolyl)-glycerol phosphate => D-Glyceraldehyde 3-phosphate + H2O + L-Tryptophan
  - (3-Indolyl)-glycerol phosphate + L-Serine => D-Glyceraldehyde 3-phosphate + H2O + L-Tryptophan
  - (3-Indolyl)-glycerol phosphate + L-Serine => H2O + D-Glyceraldehyde 3-phosphate + L-Tryptophan
  values for wildtype, pH 7.8, 37.0 °C: Km((3-Indolyl)-glycerol phosphate) 4.1e-05 M, kcat((3-Indolyl)-glycerol phosphate) 6.64 s^-1, kcat/Km((3-Indolyl)-glycerol phosphate) 1.62e+05 M^-1 s^-1
  values for mutant alpha-subunit Y4C, pH 7.8, 37.0 °C: Km((3-Indolyl)-glycerol phosphate) 5.2e-05 M, kcat((3-Indolyl)-glycerol phosphate) 4.88 s^-1, kcat/Km((3-Indolyl)-glycerol phosphate) 9.4e+04 M^-1 s^-1
  values for mutant alpha-subunit F22S, pH 7.8, 37.0 °C: Km((3-Indolyl)-glycerol phosphate) 0.000596 M, kcat((3-Indolyl)-glycerol phosphate) 0.48 s^-1, kcat/Km((3-Indolyl)-glycerol phosphate) 800 M^-1 s^-1
  values for mutant alpha-subunit P28L, pH 7.8, 37.0 °C: Km((3-Indolyl)-glycerol phosphate) 2.4e-05 M, kcat((3-Indolyl)-glycerol phosphate) 3.61 s^-1, kcat/Km((3-Indolyl)-glycerol phosphate) 1.5e+05 M^-1 s^-1
  values for mutant alpha-subunit G51D, pH 7.8, 37.0 °C: Km((3-Indolyl)-glycerol phosphate) 0.000277 M, kcat((3-Indolyl)-glycerol phosphate) 1.11 s^-1, kcat/Km((3-Indolyl)-glycerol phosphate) 4000 M^-1 s^-1
  values for mutant alpha-subunit P53H, pH 7.8, 37.0 °C: Km((3-Indolyl)-glycerol phosphate) 0.000119 M, kcat((3-Indolyl)-glycerol phosphate) 1.1 s^-1, kcat/Km((3-Indolyl)-glycerol phosphate) 9300 M^-1 s^-1
  values for mutant alpha-subunit P53T, pH 7.8, 37.0 °C: Km((3-Indolyl)-glycerol phosphate) 0.000107 M, kcat((3-Indolyl)-glycerol phosphate) 3.88 s^-1, kcat/Km((3-Indolyl)-glycerol phosphate) 3.62e+04 M^-1 s^-1
  values for mutant alpha-subunit P62Q, pH 7.8, 37.0 °C: Km((3-Indolyl)-glycerol phosphate) 2.9e-05 M, kcat((3-Indolyl)-glycerol phosphate) 4.88 s^-1, kcat/Km((3-Indolyl)-glycerol phosphate) 1.68e+05 M^-1 s^-1
  values for mutant alpha-subunit D56G, pH 7.8, 37.0 °C: Km((3-Indolyl)-glycerol phosphate) 7.4e-05 M, kcat((3-Indolyl)-glycerol phosphate) 0.09 s^-1, kcat/Km((3-Indolyl)-glycerol phosphate) 1200 M^-1 s^-1
  values for mutant alpha-subunit T63K, pH 7.8, 37.0 °C: Km((3-Indolyl)-glycerol phosphate) 5.9e-05 M, kcat((3-Indolyl)-glycerol phosphate) 2.71 s^-1, kcat/Km((3-Indolyl)-glycerol phosphate) 4.56e+04 M^-1 s^-1
  values for mutant alpha-subunit Q65R, pH 7.8, 37.0 °C: Km((3-Indolyl)-glycerol phosphate) 2.1e-05 M, kcat((3-Indolyl)-glycerol phosphate) 2.9 s^-1, kcat/Km((3-Indolyl)-glycerol phosphate) 1.38e+05 M^-1 s^-1
  values for mutant alpha-subunit A67V, pH 7.8, 37.0 °C: Km((3-Indolyl)-glycerol phosphate) 0.00015 M, kcat((3-Indolyl)-glycerol phosphate) 0.7 s^-1, kcat/Km((3-Indolyl)-glycerol phosphate) 4700 M^-1 s^-1
  values for mutant alpha-subunit C81R, pH 7.8, 37.0 °C: Km((3-Indolyl)-glycerol phosphate) 2.8e-05 M, kcat((3-Indolyl)-glycerol phosphate) 3.83 s^-1, kcat/Km((3-Indolyl)-glycerol phosphate) 1.36e+05 M^-1 s^-1
  values for mutant alpha-subunit Y102C, pH 7.8, 37.0 °C: Km((3-Indolyl)-glycerol phosphate) 0.000253 M, kcat((3-Indolyl)-glycerol phosphate) 1.21 s^-1, kcat/Km((3-Indolyl)-glycerol phosphate) 4800 M^-1 s^-1
  values for mutant alpha-subunit Y102H, pH 7.8, 37.0 °C: Km((3-Indolyl)-glycerol phosphate) 0.000124 M, kcat((3-Indolyl)-glycerol phosphate) 4.62 s^-1, kcat/Km((3-Indolyl)-glycerol phosphate) 3.74e+04 M^-1 s^-1
  values for mutant alpha-subunit N104S, pH 7.8, 37.0 °C: Km((3-Indolyl)-glycerol phosphate) 6.5e-05 M, kcat((3-Indolyl)-glycerol phosphate) 4.93 s^-1, kcat/Km((3-Indolyl)-glycerol phosphate) 7.6e+04 M^-1 s^-1
  values for mutant alpha-subunit S6P, pH 7.8, 37.0 °C: Km((3-Indolyl)-glycerol phosphate) 3.1e-05 M, kcat((3-Indolyl)-glycerol phosphate) 6.2 s^-1, kcat/Km((3-Indolyl)-glycerol phosphate) 2e+05 M^-1 s^-1
  values for mutant alpha-subunit P21S, pH 7.8, 37.0 °C: Km((3-Indolyl)-glycerol phosphate) 5.3e-05 M, kcat((3-Indolyl)-glycerol phosphate) 6.55 s^-1, kcat/Km((3-Indolyl)-glycerol phosphate) 1.24e+05 M^-1 s^-1
  values for mutant alpha-subunit T24M, pH 7.8, 37.0 °C: Km((3-Indolyl)-glycerol phosphate) 4.9e-05 M, kcat((3-Indolyl)-glycerol phosphate) 6.49 s^-1, kcat/Km((3-Indolyl)-glycerol phosphate) 1.32e+05 M^-1 s^-1
  values for mutant alpha-subunit P28S, pH 7.8, 37.0 °C: Km((3-Indolyl)-glycerol phosphate) 3.9e-05 M, kcat((3-Indolyl)-glycerol phosphate) 6.12 s^-1, kcat/Km((3-Indolyl)-glycerol phosphate) 1.57e+05 M^-1 s^-1
  values for mutant alpha-subunit S33L, pH 7.8, 37.0 °C: Km((3-Indolyl)-glycerol phosphate) 3.5e-05 M, kcat((3-Indolyl)-glycerol phosphate) 5.17 s^-1, kcat/Km((3-Indolyl)-glycerol phosphate) 1.48e+05 M^-1 s^-1
  values for mutant alpha-subunit G44S, pH 7.8, 37.0 °C: Km((3-Indolyl)-glycerol phosphate) 3.7e-05 M, kcat((3-Indolyl)-glycerol phosphate) 6.09 s^-1, kcat/Km((3-Indolyl)-glycerol phosphate) 1.65e+05 M^-1 s^-1
  values for mutant alpha-subunit D46N, pH 7.8, 37.0 °C: Km((3-Indolyl)-glycerol phosphate) 3.4e-05 M, kcat((3-Indolyl)-glycerol phosphate) 6.07 s^-1, kcat/Km((3-Indolyl)-glycerol phosphate) 1.78e+05 M^-1 s^-1
  values for mutant alpha-subunit D46G, pH 7.8, 37.0 °C: Km((3-Indolyl)-glycerol phosphate) 3e-05 M, kcat((3-Indolyl)-glycerol phosphate) 5.8 s^-1, kcat/Km((3-Indolyl)-glycerol phosphate) 1.93e+05 M^-1 s^-1
  values for mutant alpha-subunit P78S, pH 7.8, 37.0 °C: Km((3-Indolyl)-glycerol phosphate) 4.1e-05 M, kcat((3-Indolyl)-glycerol phosphate) 6.05 s^-1, kcat/Km((3-Indolyl)-glycerol phosphate) 1.48e+05 M^-1 s^-1
  values for mutant alpha-subunit P78L, pH 7.8, 37.0 °C: Km((3-Indolyl)-glycerol phosphate) 5.9e-05 M, kcat((3-Indolyl)-glycerol phosphate) 6 s^-1, kcat/Km((3-Indolyl)-glycerol phosphate) 1.02e+05 M^-1 s^-1
  values for mutant alpha-subunit P98S, pH 7.8, 37.0 °C: Km((3-Indolyl)-glycerol phosphate) 1.9e-05 M, kcat((3-Indolyl)-glycerol phosphate) 5.21 s^-1, kcat/Km((3-Indolyl)-glycerol phosphate) 2.74e+05 M^-1 s^-1
  values for mutant alpha-subunit M101V, pH 7.8, 37.0 °C: Km((3-Indolyl)-glycerol phosphate) 9.3e-05 M, kcat((3-Indolyl)-glycerol phosphate) 5.86 s^-1, kcat/Km((3-Indolyl)-glycerol phosphate) 6.3e+04 M^-1 s^-1
  values for mutant alpha-subunit M101T, pH 7.8, 37.0 °C: Km((3-Indolyl)-glycerol phosphate) 7e-05 M, kcat((3-Indolyl)-glycerol phosphate) 5.45 s^-1, kcat/Km((3-Indolyl)-glycerol phosphate) 7.8e+04 M^-1 s^-1
  values for mutant alpha-subunit M101I, pH 7.8, 37.0 °C: Km((3-Indolyl)-glycerol phosphate) 7.6e-05 M, kcat((3-Indolyl)-glycerol phosphate) 5.5 s^-1, kcat/Km((3-Indolyl)-glycerol phosphate) 7.2e+04 M^-1 s^-1
  values for mutant alpha-subunit D112N, pH 7.8, 37.0 °C: Km((3-Indolyl)-glycerol phosphate) 3.5e-05 M, kcat((3-Indolyl)-glycerol phosphate) 5.52 s^-1, kcat/Km((3-Indolyl)-glycerol phosphate) 1.58e+05 M^-1 s^-1
  values for mutant alpha-subunit D112G, pH 7.8, 37.0 °C: Km((3-Indolyl)-glycerol phosphate) 4e-05 M, kcat((3-Indolyl)-glycerol phosphate) 5.74 s^-1, kcat/Km((3-Indolyl)-glycerol phosphate) 1.44e+05 M^-1 s^-1
  values for mutant alpha-subunit F114L, pH 7.8, 37.0 °C: Km((3-Indolyl)-glycerol phosphate) 6.4e-05 M, kcat((3-Indolyl)-glycerol phosphate) 6.18 s^-1, kcat/Km((3-Indolyl)-glycerol phosphate) 9.7e+04 M^-1 s^-1
  values for mutant alpha-subunit Y115C, pH 7.8, 37.0 °C: Km((3-Indolyl)-glycerol phosphate) 4.1e-05 M, kcat((3-Indolyl)-glycerol phosphate) 5.47 s^-1, kcat/Km((3-Indolyl)-glycerol phosphate) 1.33e+05 M^-1 s^-1
Escherichia coli: tryptophan synthase (EC 4.2.1.20), trpA (P0A877), trpB (P0A879), trpB (P0A879). Source: Enzymatic properties of mutant Escherichia coli tryptophan synthase alpha-subunits (PMID 1939081).
  - (3-Indolyl)-glycerol phosphate + L-Serine => H2O + D-Glyceraldehyde 3-phosphate + L-Tryptophan; rate law Michaelis-Menten; recombinant; pH 7.8, 37 °C; kcat/Km((3-Indolyl)-glycerol phosphate) 1.62e+05 M^-1 s^-1, Km((3-Indolyl)-glycerol phosphate) 4.1e-05 M, kcat 6.64 s^-1, concentration((3-Indolyl)-glycerol phosphate) 5e-05 to 0.0002 M, concentration(L-Serine) 0.04 M
  - L-Serine + (3-Indolyl)-glycerol phosphate => H2O + D-Glyceraldehyde 3-phosphate + L-Tryptophan
  - L-Serine + (3-Indolyl)-glycerol phosphate => H2O + L-Tryptophan + D-Glyceraldehyde 3-phosphate
  - L-Serine + (3-Indolyl)-glycerol phosphate => D-Glyceraldehyde 3-phosphate + H2O + L-Tryptophan
  - L-Serine + (3-Indolyl)-glycerol phosphate => L-Tryptophan + H2O + D-Glyceraldehyde 3-phosphate
  - (3-Indolyl)-glycerol phosphate + L-Serine => D-Glyceraldehyde 3-phosphate + H2O + L-Tryptophan
  - (3-Indolyl)-glycerol phosphate + L-Serine => H2O + D-Glyceraldehyde 3-phosphate + L-Tryptophan
  - L-Serine + (3-Indolyl)-glycerol phosphate => D-Glyceraldehyde 3-phosphate + L-Tryptophan + H2O
  - (3-Indolyl)-glycerol phosphate + L-Serine => H2O + L-Tryptophan + D-Glyceraldehyde 3-phosphate
  - (3-Indolyl)-glycerol phosphate + L-Serine => D-Glyceraldehyde 3-phosphate + L-Tryptophan + H2O